One subsystem of Published model T_Maritima, a genome-scale metabolic model of Thermotoga maritima MSB8: 7 reactions and 6 genes.
The model file names no subsystems; reactions are grouped by the subsystem or pathway that their identifiers have in BiGG, VMH, KEGG or MetaCyc, so a group may be only a fragment of its pathway.

1. homoserine O-trans-acetylase, EC 2.3.1.31
   Acetyl-CoA + L-Homoserine => O-Acetyl-L-homoserine + Coenzyme A  (cytoplasm)
   Genes: TM_0881

2. O-acetylhomoserine (thiol)-lyase, EC 2.5.1.49
   O-Acetyl-L-homoserine + Hydrogen sulfide => Acetate + H+ + L-Homocysteine  (cytoplasm)
   Genes: TM_0882

3. methionine synthase, EC 2.1.1.13
   5-Methyltetrahydrofolate + L-Homocysteine => H+ + L-Methionine + 5,6,7,8-Tetrahydrofolate  (cytoplasm)
   Genes: TM_0268 or TM_0269

4. methionine adenosyltransferase, EC 2.5.1.6
   ATP + H2O + L-Methionine => S-Adenosyl-L-methionine + Phosphate + Diphosphate  (cytoplasm)
   Genes: TM_1658

5. O-succinylhomoserine lyase (L-cysteine), EC 2.5.1.48
   L-Cysteine + O-Succinyl-L-homoserine => L-Cystathionine + H+ + Succinate  (cytoplasm)
   Genes: TM_1270 or TM_0882

6. O-succinylhomoserine lyase (elimination), reversible, EC 2.5.1.48, 4.2.99.9, 4.3.1
   H2O + O-Succinyl-L-homoserine <=> 2-Oxobutanoate + H+ + Ammonium + Succinate  (cytoplasm)
   Genes: TM_1270

7. O-succinylhomoserine lyase (H2S), EC 2.5.1.-, 2.5.1.48
   Hydrogen sulfide + O-Succinyl-L-homoserine => H+ + L-Homocysteine + Succinate  (cytoplasm)
   Genes: TM_1270

Genes: TM_0882, TM_0881, TM_1658, TM_0268, TM_0269, TM_1270

Subsystem: Methionine Metabolism